A compound

Properties
Formula: C9H10O4
Exact mass: 182.0579
Mol weight: 182.17

The compound described above: 3-(4-Hydroxyphenyl)lactate
KEGG compound C03672
Also called: 4-Hydroxyphenyllactate; p-Hydroxyphenyllactate; 2-Hydroxy-3-(4-hydroxyphenyl)propanoate

Cross-references
PubChem: 6448
ChEBI: 17385 36659
J-GLOBAL: J70.493H
